Drug: Oxyphencyclimine (INN)
KEGG drug D08325

## Properties
Formula: C20H28N2O3
Exact mass: 344.21
Mol weight: 344.4479

## Efficacy
Antispasmodic, Muscarinic acetylcholine receptor antagonist

## Targets
CHRM1
CHRM2
CHRM3

## Pathways of the targets
cAMP signaling pathway (hsa04024)
Neuroactive ligand-receptor interaction (hsa04080)
Cholinergic synapse (hsa04725)
Gastric acid secretion (hsa04971)
Pancreatic secretion (hsa04972)

## Interactions
Drug interaction

## Class
Neuropsychiatric agent
DG01491  Muscarinic cholinergic receptor antagonist

## Classification
Anatomical Therapeutic Chemical (ATC) classification > A ALIMENTARY TRACT AND METABOLISM > A03 DRUGS FOR FUNCTIONAL GASTROINTESTINAL DISORDERS > A03A DRUGS FOR FUNCTIONAL GASTROINTESTINAL DISORDERS > A03AA Synthetic anticholinergics, esters with tertiary amino group > A03AA01 Oxyphencyclimine
Risk category of Japanese OTC drugs > Second-class OTC drugs > Inorganic and organic chemicals > Oxyphencyclimine
Drug groups > Neuropsychiatric agent > DG01491  Muscarinic cholinergic receptor antagonist > DG00029  Oxyphencyclimine
Target-based classification of drugs > G Protein-coupled receptors > Rhodopsin family > Acetylcholine (muscarinic) > CHRM1
Target-based classification of drugs > G Protein-coupled receptors > Rhodopsin family > Acetylcholine (muscarinic) > CHRM2
Target-based classification of drugs > G Protein-coupled receptors > Rhodopsin family > Acetylcholine (muscarinic) > CHRM3

## Comment
Same as: C07851
ATC code: A03AA01
Chemical structure group: DG00029

## Cross-references
CAS: 125-53-1
PubChem: 96025012
ChEBI: 7868
LigandBox: D08325
NIKKAJI: J5.375I
